Autophagy pathway
History and progress of hypotheses and clinical trials for Alzheimer’s disease. Pei-Pei Liu, et al. Signal Transduct Target Ther. 2019;4:29. PMC6799833, F4

Schematic representation of autophagy. Yellow box: mTOR-dependent autophagy pathways. Growth factors can inhibit autophagy via activating the PI3K/Akt/mTORC1 pathway; under nutrient-rich conditions, mTORC1 is activated, whereas under starvation and oxidative stress, mTORC1 is inhibited. AMPK-dependent autophagy activation can be induced by starvation and hypoxia. Ras can also activate autophagy via activating PI3K, while p300 can inhibit autophagy. p38 promotes autophagy by phosphorylating and inactivating Rheb and then inhibiting mTOR under stress. Green boxes: mTOR-independent autophagy pathways. The PI3KCIII complex (also called the Beclin 1–Vps34–Vps15 complex) is essential for the induction of autophagy and is regulated by interacting proteins, such as the negative regulators Rubicon, Mcl-1, and Bcl-XL/Bcl-2, while proteins including UVRAG, Atg14, Bif-1, VMP-1, and Ambra-1 induce autophagy by binding Beclin 1 and Vps34 and promoting the activity of the PI3KCIII complex. In addition, various kinases also regulate autophagy. ERK and JNK-1 can phosphorylate Bcl-2, release its inhibition, and consequently induce autophagy; the phosphorylation of Beclin 1 by Akt inhibits autophagy, whereas the phosphorylation of Beclin 1 by DAPK promotes autophagy. Autophagy can be inhibited by the action of PKA and PKC on LC3. Finally, Atg4, Atg3, Atg7, and Atg10 are autophagy-related proteins that mediate the formation of the Atg12–Atg5–Atg16L1 complex and LC3-II. RAS and p300 can also regulate autophagy via the mTOR-independent pathway

Text mining of the figure suggests these Homo sapiens genes: UVRAG, VMP1, TSC1, AMBRA1, ATG14, RHEB, ATG3, ULK1, ATG7, ATG13, ATG12, ATG5, ATG16L1
